# type II protein arginine methyltransferase
EC 2.1.1.320
Class: Transferases > Transferring one-carbon groups > Methyltransferases
Systematic name: S-adenosyl-L-methionine:[protein]-L-arginine N-methyltransferase ([protein]-Nomega,Nomega'-dimethyl-L-arginine-forming)
Also called: PRMT5 (gene name); PRMT9 (gene name)

Reaction
  2 S-adenosyl-L-methionine + [protein]-L-arginine = 2 S-adenosyl-L-homocysteine + [protein]-Nomega,Nomega'-dimethyl-L-arginine (overall reaction)
  (1a) S-adenosyl-L-methionine + [protein]-L-arginine = S-adenosyl-L-homocysteine + [protein]-Nomega-methyl-L-arginine
  (1b) S-adenosyl-L-methionine + [protein]-Nomega-methyl-L-arginine = S-adenosyl-L-homocysteine + [protein]-Nomega,Nomega'-dimethyl-L-arginine

Reactions in KEGG
  S-Adenosyl-L-methionine + Protein-L-arginine <=> S-Adenosyl-L-homocysteine + Protein N(omega)-methyl-L-arginine (R11216)
  2 S-Adenosyl-L-methionine + Protein-L-arginine <=> 2 S-Adenosyl-L-homocysteine + Protein N(omega),N(omega)'-dimethyl-L-arginine (R11220)
  S-Adenosyl-L-methionine + Protein N(omega)-methyl-L-arginine <=> S-Adenosyl-L-homocysteine + Protein N(omega),N(omega)'-dimethyl-L-arginine (R11218)

Substrates
  S-adenosyl-L-methionine; [protein]-L-arginine; [protein]-Nomega-methyl-L-arginine

Products
  S-adenosyl-L-homocysteine; [protein]-Nomega,Nomega'-dimethyl-L-arginine; [protein]-Nomega-methyl-L-arginine

Comment
  The enzyme catalyses the methylation of one of the terminal guanidino nitrogen atoms in arginine residues within proteins, forming monomethylarginine, followed by the methylation of the second terminal nitrogen atom to form a symmetrical dimethylarginine. The mammalian enzyme is active in both the nucleus and the cytoplasm, and plays a role in the assembly of snRNP core particles by methylating certain small nuclear ribonucleoproteins. cf. EC 2.1.1.319, type I protein arginine methyltransferase, EC 2.1.1.321, type III protein arginine methyltransferase, and EC 2.1.1.322, type IV protein arginine methyltransferase.

Orthologs
  type II protein arginine methyltransferase (PRMT5, HSL7, K02516): human PRMT5; budding yeast HSL7; Arabidopsis SKB1
  type II protein arginine methyltransferase (PRMT9, K19737): human PRMT9

History
  EC 2.1.1.320 created 2015

References
  Branscombe TL et al. PRMT5 (Janus kinase-binding protein 1) catalyzes the formation of symmetric dimethylarginine residues in proteins. J Biol Chem 276:32971-6 (2001) PMID:11413150
  Wang X et al. SKB1-mediated symmetric dimethylation of histone H4R3 controls flowering time in  Arabidopsis. EMBO J 26:1934-41 (2007) PMID:17363895
  Lacroix M et al. The histone-binding protein COPR5 is required for nuclear functions of the protein arginine methyltransferase PRMT5. EMBO Rep 9:452-8 (2008) PMID:18404153
  Chari A et al. An assembly chaperone collaborates with the SMN complex to generate spliceosomal SnRNPs. Cell 135:497-509 (2008) PMID:18984161
  Antonysamy S et al. Crystal structure of the human PRMT5:MEP50 complex. Proc Natl Acad Sci U S A 109:17960-5 (2012) PMID:23071334
  Hadjikyriacou A et al. Unique Features of Human Protein Arginine Methyltransferase 9 (PRMT9) and Its Substrate RNA Splicing Factor SF3B2. J Biol Chem 290:16723-43 (2015) PMID:25979344
